MNXR111294: R07701

Reaction: 1,2-Anthracenediol (MNXM4215) + O2 (MNXM735438) = 4-(3-Hydroxy-2-naphthyl)-2-oxobut-3-enoic acid (MNXM5536)
Mass and charge balanced.
Compounds:
- 1,2-Anthracenediol (MNXM4215; chebi:80376), C14H10O2, charge 0, SMILES OC1=C(O)C2=C(C=C1)C=C1C=CC=CC1=C2
- O2 (MNXM735438; chebi:15379), O2, charge 0, SMILES O=O
- 4-(3-Hydroxy-2-naphthyl)-2-oxobut-3-enoic acid (MNXM5536; chebi:80381), C14H10O4, charge 0, SMILES O=C(O)C(=O)/C=C/C1=C(O)C=C2C=CC=CC2=C1
EC numbers: 1.13.11.-

The same reaction in each source database:
- KEGG R07701: 1,2-Anthracenediol + Oxygen <=> 4-(3-Hydroxy-2-naphthyl)-2-oxobut-3-enoic acid
- ModelSEED rxn07515 (R07701): O2 + 1,2-Anthracenediol = H+ + 4-(3-Hydroxy-2-naphthyl)-2-oxobut-3-enoic acid
